Reaction: 2-Chloroethanol <-> HCl + Ethylene oxide (SABIO-RK)

Agrobacterium tumefaciens: In C-halide compounds (EC 3.8.1).
  - 2-Chloroethanol => HCl + Ethylene oxide; rate law Michaelis-Menten; recombinant; pH 7.5, 30 °C; kcat/Km(2-Chloroethanol) 600 M^-1 s^-1, Km(2-Chloroethanol) 0.00084 M, kcat 0.5 s^-1